mt-Tp (MGI:MGI:102478)
Organism: Mus musculus
Type: Gene Ontology causal activity model

Annotated activities:
- mt-Tp acts causally upstream of or within translational elongation [PMID 7332926]
- mt-Tp has triplet codon-amino acid adaptor activity [PMID 7332926]
Other statements:
- mt-Tp (located in mitochondrion) [PMID 7332926]